SynGO synapse annotation of Oprk1
GO-CAM causal activity model. Organism: Rattus norvegicus.
Rationale: The paper examines the localization of kappa-type opioid receptor in dopaminergic terminals at the nucleus Accumbens using electron microscopic immunocytochemistry. Figure 1, 2 and 3 present immunoreactivities for kappa-type opioid receptors in presynaptic terminals, partially localizing to DAT immunoreactivities (quantified in figure 1). The immunostaining is found at the axonal plasma membrane and at the membrane of small SVs. 2/7/2017 Pim - Based on the known transmembrane topology of the protein, the "integral component of ... membrane" term was chosen.. Experimental description: 'Rats were anesthetized with 100 mg/kg i.p. sodium pentobarbital and perfused through the ascending aorta with 1) 10 ml of heparin (1,000 U/ml) in saline; 2) 50 ml of 3.75% acrolein (Polysciences, Warrington, PA)'

Annotated activities:
1. activity of Oprk1 [electron microscopy, immunodetection assay: PMID 11746715]
   occurs in: synaptic vesicle membrane (part of striatum) [PMID 11746715]

Gene products: Oprk1